Valine Biosynthesis pathway in BioCyc
Metabolic network visualization eliminating node redundance and preserving metabolic pathways. Romain Bourqui, et al. BMC Syst Biol. 2007;1:29-29. PMC1934383, F10
